Drug: Tubocurarine chloride (INN)
KEGG drug D08655
Also called: Tubaine (TN)

Properties:
  Formula: C37H42N2O6. 2Cl
  Exact mass: 680.2420
  Mol weight: 681.64

Efficacy:
  Neuromuscular blocking agent

Pathways of the targets:
  Neuroactive ligand-receptor interaction (hsa04080)

Class:
  Musculo-skeletal system agent
  DG02029  Muscle relaxant
  DG01696  Peripherally-acting muscle relaxant
  DG03117  Nondepolarizing neuromuscular blocking agent
  DG01740  Curare alkaloid

Classification:
  Anatomical Therapeutic Chemical (ATC) classification > M MUSCULO-SKELETAL SYSTEM > M03 MUSCLE RELAXANTS > M03A MUSCLE RELAXANTS, PERIPHERALLY ACTING AGENTS > M03AA Curare alkaloids > M03AA02 Tubocurarine
  Drug groups > Musculo-skeletal system agent > DG02029  Muscle relaxant > DG01696  Peripherally-acting muscle relaxant > DG03117  Nondepolarizing neuromuscular blocking agent > DG00767  Tubocurarine
  Drug groups > Musculo-skeletal system agent > DG01740  Curare alkaloid > DG00767  Tubocurarine
  Target-based classification of drugs > Ion channels > Ligand-gated ion channels > Acetylcholine (nicotinic) > CHRN (neuronal type)

Comment:
  ATC code: M03AA02
  Chemical structure group: DG00767

Cross-references:
  CAS: 57-94-3
  PubChem: 96025338
  LigandBox: D08655
  J-GLOBAL: J237.605I
